pard6gb (ZFIN:ZDB-GENE-010319-35)
GO-CAM causal activity model. Organism: Danio rerio.

Annotated activities:
- pard6gb acts causally upstream of or within spinal cord development [PMID 23409159]
- pard6gb acts causally upstream of or within cloaca development [PMID 21596840]
- pard6gb acts causally upstream of or within regulation of collateral sprouting in absence of injury [PMID 24218155]
- pard6gb acts causally upstream of or within apical protein localization [PMID 18628301]
- pard6gb acts causally upstream of or within pronephros development [PMID 21596840]
- pard6gb acts causally upstream of or within neural tube formation [PMID 18817769]
- pard6gb acts causally upstream of or within embryonic heart tube development [PMID 18817769]
Other statements:
- pard6gb (located in apical plasma membrane) [PMID 18817769]
- pard6gb (located in cleavage furrow) [PMID 18817769]
- pard6gb (located in cytoplasm) [PMID 18817769]
- pard6gb (located in membrane) [PMID 18817769]
- pard6gb (located in nucleus) [PMID 18817769]